Reaction: 3-[(3aS,4S,5R,7aS)-5-hydroxy-7a-methyl-1-oxo-octahydro-1H-inden-4-yl]propanoyl-CoA (MNXM10313) + Acceptor (MNXM8975) = a reduced two electron carrier (MNXM36) + (2E)-3-[(3aS,4S,5R,7aS)-5-hydroxy-7a-methyl-1-oxo-octahydro-1H-inden-4-yl]prop-2-enoyl-CoA (MNXM9404)
Not balanced or not checked.
Compounds:
- 3-[(3aS,4S,5R,7aS)-5-hydroxy-7a-methyl-1-oxo-octahydro-1H-inden-4-yl]propanoyl-CoA (MNXM10313; chebi:83738), C34H50N7O19P3S, charge -4, SMILES CC(C)(COP(=O)([O-])OP(=O)([O-])OC[C@H]1O[C@@H](N2C=NC3=C2N=CN=C3N)[C@H](O)[C@@H]1OP(=O)([O-])[O-])[C@@H](O)C(=O)NCCC(=O)NCCSC(=O)CC[C@@H]1[C@H](O)CC[C@]2(C)C(=O)CC[C@@H]12
- Acceptor (MNXM8975; keggC:C00028)
- a reduced two electron carrier (MNXM36; metacycM:Donor-H2), H4*, charge 0, SMILES [H][*]([H])([H])[H]
- (2E)-3-[(3aS,4S,5R,7aS)-5-hydroxy-7a-methyl-1-oxo-octahydro-1H-inden-4-yl]prop-2-enoyl-CoA (MNXM9404; chebi:167059), C34H48N7O19P3S, charge -4, SMILES CC(C)(COP(=O)([O-])OP(=O)([O-])OC[C@H]1O[C@@H](N2C=NC3=C2N=CN=C3N)[C@H](O)[C@@H]1OP(=O)([O-])[O-])[C@@H](O)C(=O)NCCC(=O)NCCSC(=O)/C=C/[C@@H]1[C@H](O)CC[C@]2(C)C(=O)CC[C@@H]12

The same reaction in each source database:
- MetaCyc: 3-[(3aS,4S,5R,7aS)-5-hydroxy-7a-methyl-1-oxo-octahydro-1H-inden-4-yl]propanoyl-CoA + an oxidized electron carrier => (2E)-3-[(3aS,4S,5R,7aS)-5-hydroxy-7a-methyl-1-oxo-octahydro-1H-inden-4-yl]prop-2-enoyl-CoA + a reduced two electron carrier
- ModelSEED: Acceptor + 5-hydroxy-3-[(3aS,4S,5R,7aS)-7a-methyl-1,5-dioxo-octahydro-1H-inden-4-yl]propanoyl-CoA = (2E)-3-[(3aS,4S,5R,7aS)-5-hydroxy-7a-methyl-1-oxo-octahydro-1H-inden-4-yl]prop-2-enoyl-CoA + Donor-H2

Names: 5-hydroxy-3-[(3aS,4S,5R,7aS)-7a-methyl-1,5-dioxo-octahydro-1H-inden-4-yl]propanoyl-CoA dehydrogenase; RXN-12748.c
EC numbers: 1.3.99; 1.3.99.-
Source identifiers: MetaCyc RXN-12748, ModelSEED rxn23151
MetaNetX MNXR117732
